Equation: (4R,7R)-4-isopropenyl-7-methyloxepan-2-one + H2O = (3R,6R)-6-hydroxy-3-isopropenylheptanoate + H(+)
Left side:
- (4R,7R)-4-isopropenyl-7-methyloxepan-2-one: CHEBI:228; formula C10H16O2, charge 0; SMILES C=C(C)[C@@H]1CC[C@@H](C)OC(=O)C1
- H2O [water]: CHEBI:15377; formula H2O, charge 0; SMILES O
Right side:
- (3R,6R)-6-hydroxy-3-isopropenylheptanoate: CHEBI:64225; formula C10H17O3, charge -1; SMILES C=C(C)[C@H](CC[C@@H](C)O)CC(=O)[O-]
- H(+) [hydron]: CHEBI:15378; formula H, charge 1; SMILES [H+]
Reaction SMILES (left to right): C=C(C)[C@@H]1CC[C@@H](C)OC(=O)C1.[H]O[H]>>C=C(C)[C@H](CC[C@@H](C)O)CC(=O)[O-].[H+]
Status: approved, chemically balanced.
Specific form of: 4-isopropenyl-7-methyloxepan-2-one + H2O = 6-hydroxy-3-isopropenylheptanoate + H(+) (RHEA:32507)

Literature: PMID:11157238

Enzyme classification: EC 3.1.1.83, monoterpene epsilon-lactone hydrolase
Cross-references: MetaCyc RXN-9394; KEGG R06390
Rhea entry RHEA:32511.
